Sik1 (salt-inducible kinase 1)
Rattus norvegicus, PhosphoSitePlus kinase-substrate dataset

Notation: residue and position, then seven residues on each side, with modifiable residues in lower case

Substrates (2):
- Sik1 (salt-inducible kinase 1): S186 PLStWCGsPPYAAPE in Pkinase (in vitro)
- Scarb1 (scavenger receptor class B, member 1): S496 AYSESLMsPAAkGTV (in vivo, human kinase); S496 AYSESLMsPAAkGTV (in vitro, mouse kinase)
